Text mining of the figure suggests these Homo sapiens genes: TLR4, TLR7, CD14, ID2, TIRAP, MYD88, IRAK4, IRAK1, TRAF6, TRAF3, TBK1, IRF3, IRF5, IRF7, RELA

Caption: Toll-Like Receptors (TLR) signaling pathway involved in hMPV-induced gene expression in primary immune cells. Upon binding of their specific viral PAMP, TLR4 and 7 lead to activation of NF-κB- and IRF-dependent gene expression by engaging the adaptor MyD88 alone (TLR7) or in combination with TRIF (TLR4). Ub indicates ubiquitination; P indicates phosphorylation.
Paper: Human Metapneumovirus Antagonism of Innate Immune Responses. Deepthi Kolli, et al. Viruses. 2012 Dec;4(12):3551-3571. PMC3528279, F2
Pathway figure: Toll-Like Receptors (TLR) signaling pathway involved in hMPV-induced gene expression in primary immune cells
